A compound

Properties:
Formula: C7H8O8
Exact mass: 220.0219
Mol weight: 220.13

Reactions:
this compound <=> Oxaloacetate + Pyruvate (R00350, EC 4.1.3.17)
this compound <=> (1E,3E)-4-Hydroxybuta-1,3-diene-1,2,4-tricarboxylate + H2O (R04399, EC 4.2.1.-)
this compound <=> (1E)-4-Oxobut-1-ene-1,2,4-tricarboxylate + H2O (R04478, EC 4.2.1.83)
this compound <=> 4-Carboxy-2-oxo-3-hexenedioate + H2O (R04781, EC 4.2.1.80)

Pathways:
Benzoate degradation (map00362)
Metabolic pathways (map01100)
Microbial metabolism in diverse environments (map01120)

Classification:
Lipids > FA  Fatty acyls > FA01 Fatty Acids and Conjugates > FA0105 Hydroxy fatty acids

This compound is 4-Carboxy-4-hydroxy-2-oxoadipate.
KEGG compound C04115
Also called: 4-Hydroxy-4-carboxymethyl-2-oxoglutarate; 2-Hydroxy-4-oxobutane-1,2,4-tricarboxylate; 4-Carboxy-4-hydroxy-2-oxoadipic acid; 2-Hydroxy-4-oxobutane-1,2,4-tricarboxylic acid

Cross-references:
PubChem: 6804
ChEBI: 17250
LIPIDMAPS: LMFA01050481
J-GLOBAL: J2.379.697J
